# xanthosine 5'-triphosphate phosphohydrolase
KEGG reaction R12589

## Equation
XTP + H2O <=> XDP + Orthophosphate

## Compounds
  H2O (C00001, H2O)
  Orthophosphate (C00009, H3PO4)
  XTP (C00700, C10H15N4O15P3)
  XDP (C01337, C10H14N4O12P2)

## Substrate-product pairs
  XTP / XDP (RC00002)

## Pathways
  Nucleotide metabolism (map01232)

## Enzymes
  inosine/xanthosine triphosphatase (EC 3.6.1.73)

## Orthologs
  inosine/xanthosine triphosphatase (yjjX, K01529): E. coli yjjX
